Left side:
- sphinga-4E,14Z-dienine-1-phosphate [sphinga-4E,14Z-dienine-1-phosphate(1−)]: CHEBI:149632; formula C18H35NO5P, charge -1; SMILES CCC/C=C\CCCCCCCC/C=C/[C@@H](O)[C@@H]([NH3+])COP(=O)([O-])[O-]
Right side:
- (2E,12Z)-hexadecadienal: CHEBI:149656; formula C16H28O, charge 0; SMILES CCC/C=C\CCCCCCCC/C=C/C=O
- phosphoethanolamine [O-phosphonatoethanaminium(1−)]: CHEBI:58190; formula C2H7NO4P, charge -1; SMILES [NH3+]CCOP(=O)([O-])[O-]
Reaction SMILES (left to right): CCC/C=C\CCCCCCCC/C=C/[C@@H](O)[C@@H]([NH3+])COP(=O)([O-])[O-]>>[H]C(=O)/C=C/CCCCCCCC/C=C\CCC.[NH3+]CCOP(=O)([O-])[O-]
Status: approved, chemically balanced.

Literature: PMID:31916624

These participants make up RHEA:63964: sphinga-4E,14Z-dienine-1-phosphate = (2E,12Z)-hexadecadienal + phosphoethanolamine
Specific form of: a sphingoid 1-phosphate = a fatty aldehyde + phosphoethanolamine (RHEA:39999)
